Organism: Homo sapiens
Source: GPCRdb, functional category of intercellular communication
Parent category: receptor

Members (67):
OR2A1, OR2A12, OR2A14, OR2A2, OR2A25, OR2A4, OR2A5, OR2A7, OR2AE1, OR2AG1, OR2AG2, OR2AJ1, OR2AK2, OR2AP1, OR2AT4, OR2B11, OR2B2, OR2B3, OR2B6, OR2C1, OR2C3, OR2D2, OR2D3, OR2F1, OR2F2, OR2G2, OR2G3, OR2G6, OR2H1, OR2H2, OR2J1, OR2J2, OR2J3, OR2K2, OR2L13, OR2L2, OR2L3, OR2L5, OR2L8, OR2M2, OR2M3, OR2M4, OR2M5, OR2M7, OR2S2, OR2T1, OR2T10, OR2T11, OR2T12, OR2T2
OR2T27, OR2T29, OR2T3, OR2T33, OR2T34, OR2T35, OR2T4, OR2T5, OR2T6, OR2T7, OR2T8, OR2V1, OR2V2, OR2W1, OR2W3, OR2Y1, OR2Z1

Category: class o2 tetrapod specific odorant odorant odorant family 2